Organism: Homo sapiens

Regulation collected from pathway and interaction resources:
Binding partners, no direction known: MMGT1 [HINT, HuRI, IntAct; PMID 35271311, 32296183]

Intercellular roles and location: intracellular, transmembrane

Target: NDUFA3
Identifier: O95167
Protein name: NADH dehydrogenase [ubiquinone] 1 alpha subcomplex subunit 3